(alpha-D-mannosyl)6-beta-D-mannosyl-diacetylchitobiosyldiphosphodolichol (Homo sapiens): relations recorded in Recon X
Pathway Commons derived these pairs by rule from the database's reactions. Any PMIDs belong to those reactions, and may not test the pair.

(alpha-D-mannosyl)6-beta-D-mannosyl-diacetylchitobiosyldiphosphodolichol is produced from (alpha-D-mannosyl)5-beta-D-mannosyldiacetylchitobiosyldiphosphodolichol [PMID 11420690]; dolichyl D-mannosyl phosphate [PMID 11420690].
(alpha-D-mannosyl)6-beta-D-mannosyl-diacetylchitobiosyldiphosphodolichol is used to produce (alpha-D-mannosyl)7-beta-D-mannosyl-diacetylchitobiosyldiphosphodolichol; dolichyl phosphate(2-).
(alpha-D-mannosyl)6-beta-D-mannosyl-diacetylchitobiosyldiphosphodolichol reacts with dolichyl D-mannosyl phosphate.